Organism: Chloroflexia
Source: RegPrecise 3
Regulator type: Transcription factor
Regulation mode: repressor
Genomes: Herpetosiphon aurantiacus ATCC 23779 (13 genes); Chloroflexus aggregans DSM 9485 (12 genes); Roseiflexus sp. RS-1 (13 genes); Roseiflexus castenholzii DSM 13941 (12 genes); Chloroflexus sp. Y-400-fl (11 genes)
Most common sites: TAGCACATATGTACGG, GCGTACACCTGTGCGA, TCGCACAAATATGCTA, TAGAACATCGGTACGA, TGGAACATGCATGCTA, CCGCACACGTGTGCGG

Regulated gene orthologs, most conserved first:
- recA (Recombinase A): 5 of 5 genomes (Haur_4194, Cagg_1747, RoseRS_3118, Rcas_2960, Chy400_1482)
- ssb (Single-stranded DNA-binding protein): 5 of 5 genomes (Haur_4110, Cagg_2703, RoseRS_0828, Rcas_0027, Chy400_0945)
- Cagg_3684 (Conserved hypothetical protein): 5 of 5 genomes (Haur_4373, Cagg_3684, RoseRS_0046, Rcas_4196, Chy400_3255)
- gyrB (DNA gyrase subunit B (EC 5.99.1.3)): 5 of 5 genomes (Haur_4372, Cagg_3685, RoseRS_0047, Rcas_4195, Chy400_3254)
- ruvB (Holliday junction DNA helicase RuvB): 5 of 5 genomes (Haur_2295, Cagg_0868, RoseRS_2425, Rcas_3053, Chy400_3332)
- parB (Chromosome partitioning protein ParB): 5 of 5 genomes (Haur_3186, Cagg_0177, RoseRS_2821, Rcas_2543, Chy400_2955)
- Cagg_1574 (Conserved hypothetical protein): 4 of 5 genomes (Cagg_1574, RoseRS_3028, Rcas_2146, Chy400_2036)
- Cagg_1573 (Conserved hypothetical protein): 4 of 5 genomes (Cagg_1573, RoseRS_3029, Rcas_2145, Chy400_2037)
- mutS (DNA mismatch repair protein MutS): 3 of 5 genomes (Haur_4078, RoseRS_3706, Rcas_3531)
- polA (DNA polymerase I (EC 2.7.7.7)): 3 of 5 genomes (Haur_0069, Cagg_3590, Chy400_0368)
- sbcC (Exonuclease SbcC): 3 of 5 genomes (Haur_3179, RoseRS_0905, Rcas_4093)
- recX (Regulatory protein RecX): 3 of 5 genomes (Haur_4193, Cagg_1746, RoseRS_3117)
- mutL (DNA mismatch repair protein MutL): 3 of 5 genomes (Haur_2999, RoseRS_4548, Rcas_0100)
- ftsK (Cell division protein FtsK): 3 of 5 genomes (Haur_4844, Cagg_2352, Chy400_1345)
- uvdE (UV damage repair endonuclease-like protein): 2 of 5 genomes (Cagg_3654, Chy400_0262)
- uvrA (Excinuclease ABC subunit A): 2 of 5 genomes (RoseRS_3438, Rcas_4419)
- Haur_4111 (Hypothetical protein): 1 of 5 genomes (Haur_4111)

Regulog: LexA - Chloroflexia
Biological process: SOS response
Effector: DNA damage
Regulator family: LexA
